Subunit: DHDDS
Organism: Homo sapiens

Complexes listed under this subunit:
1. DHDDS-NUS1 complex: DHDDS x2, NUS1 x2 [CORUM, ComplexPortal, KEGG-MEDICUS, PDB, hu.MAP2, hu.MAP3; PMID 25066056, 21572394, 33077723, 14755292, 32817466; PDB:7pay, PDB:6Z1N, PDB:6w2l, PDB:7pax, PDB:7pb1, PDB:7pb0, PDB:6z1n]